Pathway figure: Presence, Mode of Action, and Application of Pathway Specific Transcription Factors in Aspergillus Biosynthetic Gene Clusters
Paper: Presence, Mode of Action, and Application of Pathway Specific Transcription Factors in Aspergillus Biosynthetic Gene Clusters. Wenjie Wang, et al. Int J Mol Sci. 2021 Aug;22(16):8709. PMC8395729, F1

Caption: Examples of “one PSTF per BGC”. (a) PSTF with single conserved function. (b) PSTF in the relay of BGCs. (c) PSTF with extended function. (d) PSTF with function loss. AD-AfoA (green) means the activation domain (AD) from AfoA. DBD-AlnR (red) means the DNA-binding domain (DBD) from AlnR. (e) PSTF with function change. Purple indicates backbone genes; red indicates positive PSTFs; grey indicates tailoring genes involved in the SM biosynthetic pathway; white indicates genes not involved in the SM biosynthetic pathway; orange indicates mirA and mirB genes under the regulation of PSTF PbcR and responsible for transporting iron. The dotted black arrow indicates the process of protein translation by the PSTF gene; the solid black arrow indicates the process of SM(s) production by the BGC; the dotted red arrow indicates the positive regulation by the PSTF for all the other biosynthetic genes in the cluster; the solid red arrow indicates positive regulation by the PSTF for the specific gene; the dotted blue arrow with a stop end indicates the negative regulation by the PSTF for the whole cluster genes. (e) is based on Figure 6 in reference []. PSTF = pathway specific transcription factor, BGC = biosynthetic gene cluster.
